# BORG/CEP
Organism: Homo sapiens
Source: UniProt family, family

Members (5):
1. CDC42EP1, CDC42EP2, CDC42EP3, CDC42EP4, CDC42EP5